an oxidized QmoABC electron-transfer protein complex (cpd48863) in ModelSEED biochemistry

MetaCyc Oxidized-QmoABC

Formed in:
- Menaquinones + a reduced QmoABC electron-transfer protein complex <=> Menaquinols + an oxidized QmoABC electron-transfer protein complex (rxn57630)
Consumed in:
- AMP + 2 H+ + Sulfite + an oxidized QmoABC electron-transfer protein complex <=> APS + a reduced QmoABC electron-transfer protein complex (rxn59414)